Organism: Homo sapiens
General function: Involved in calmodulin binding
Specific function: Acts as a "third messenger" substrate of protein kinase C-mediated molecular cascades during synaptic development and remodeling. Binds to calmodulin in the absence of calcium
Domains: IQ (PF00612)

Associated metabolites
Calcium

References
PMID 15489334, PMID 19413330, PMID 8929222, PMID 9499372, PMID 9143500, PMID 9329454

Protein: Neurogranin (gene NRGN, UniProt Q92686, HMDBP07839, locus 11q24); also called NEUG(55-78), Ng, RC3